Interruption of the BCR-Abl pathway can be achieved by Gleevec (imatinib mesylate)
Kinase-targeted cancer therapies: progress, challenges and future directions. Khushwant S. Bhullar, et al. Mol Cancer. 2018;17:48. PMC5817855, F4

Possible Homo sapiens genes, matched automatically to the figure's text: WDTC1
